One subsystem of Published model iAN840m, a genome-scale metabolic model of an organism that the file does not name: 5 reactions and 7 genes.
The model file names no subsystems; reactions are grouped by the subsystem or pathway that their identifiers have in BiGG, VMH, KEGG or MetaCyc, so a group may be only a fragment of its pathway.

- ATP_C10H12N5O13P3 + L Glutamate + Ammonium_H4N => ADP_C10H12N5O10P2 + L Glutamine + H_H + Phosphate_HO4P in the cytosol. glutamine_synthetase (EC 6.3.1.2), encoded by glnA.
- L Glutamine + H2O_H2O => L Glutamate + Ammonium_H4N in the cytosol. glutaminase (EC 1.4.1.13, 1.4.7.1, 3.5.1.2), encoded by glsA1 or glsA2.
- L Glutamate + H_H => 4 Aminobutanoate + CO2_CO2 in the cytosol. Glutamate_Decarboxylase (EC 4.1.1.15), encoded by adiA or speA.
- L Glutamate + H2O_H2O + Nicotinamide adenine dinucleotide phosphate <=> 2 Oxoglutarate + H_H + Nicotinamide adenine dinucleotide phosphate reduced + Ammonium_H4N in the cytosol. glutamate dehydrogenase (NADP) (EC 1.4.1.13, 1.4.1.3, 1.4.1.4), encoded by gdhA.
- 2 Oxoglutarate + L Glutamine + H_H + Nicotinamide adenine dinucleotide phosphate reduced => 2 L Glutamate + Nicotinamide adenine dinucleotide phosphate in the cytosol. glutamate synthase (NADPH) (EC 1.4.1.13), encoded by gltB.

Subsystem: Glutamate metabolism